Dextran Sulfate
Canis lupus familiaris, Comparative Toxicogenomics Database, MeSH D016264

Effects on cell and tissue processes:
- Dextran Sulfate inhibits the reaction [p-Methoxy-N-methylphenethylamine results in increased histamine secretion mediated by immunoglobulin], in Mast Cells, Tumor Cells, Cultured (PMID 7682786)
